Causal activity model. Organism: Homo sapiens, Mus musculus.

1. activity of Umod [PMID 22237754]
   is causally upstream of or within gene expression [PMID 22237754]

2. activity of UMOD [PMID 22237754]
   is causally upstream of or within protein localization to extracellular region [PMID 22237754]
Other statements:
- Umod (active in endoplasmic reticulum) [PMID 22237754]
- Umod (active in extracellular region) [PMID 22237754]
- Umod (active in plasma membrane) [PMID 22237754]

Gene products: UMOD, Umod

Model: Mouse Umod PMID:22237754